Automatic matches of the figure's words to Homo sapiens gene names (unchecked): PGD, GAL, PDC, ACY1

Caption: Main pathways in O. taihangensis roots in response to drought. (a) The carbon and glutamate metabolism pathways in O. taihangensis roots. (b) Suberin biosynthetic pathway in O. taihangensis roots. The squares represented control group (CR) and treatment group (DR) from left to right. The color in the scale bar displayed the expression level from low (blue) to high (red). The number of scale bar represented the different transcripts of this gene.
Paper: Root Physiological Traits and Transcriptome Analyses Reveal that Root Zone Water Retention Confers Drought Tolerance to Opisthopappus taihangensis. Yongjuan Yang, et al. Sci Rep. 2020;10:2627. PMC7021704, F6
Pathway figure: Main pathways in O
